MIR487A (Homo sapiens): relations recorded in Comparative Toxicogenomics Database

MIR487A is affected by methylisothiazolinone [PMID 31629900]; sodium arsenite [PMID 28972549].